Reaction: allicin (MNXM8276) + H2O (WATER) = 2 allylsulfenate (MNXM8279)
Mass and charge balanced.
Compounds:
- allicin (MNXM8276; chebi:28411), C6H10OS2, charge 0, SMILES C=CCSS(=O)CC=C
- H2O (WATER; mnx:WATER), H2O, charge 0, SMILES [H]O[H]
- allylsulfenate (MNXM8279; chebi:138314), C3H6OS, charge 0, SMILES C=CCSO

The same reaction in each source database:
- MetaCyc: 2 allylsulfenate => allicin + H2O
- ModelSEED: 2 allylsulfenate = H2O + Allicin

Names: RXN-8900.c

Source identifiers: MetaCyc RXN-8900, ModelSEED rxn25220
MetaNetX MNXR122537
